purine-deoxynucleoside:phosphate ribosyltransferase
KEGG reaction R10244

Equation
Purine deoxyribonucleoside + Orthophosphate <=> Purine + 2-Deoxy-D-ribose 1-phosphate

Compounds
- Orthophosphate (C00009, H3PO4)
- 2-Deoxy-D-ribose 1-phosphate (C00672, C5H11O7P)
- Purine (C15587, C5H4N4)
- Purine deoxyribonucleoside (C20463, C10H12N4O3)

Substrate-product pairs
- Purine / Purine deoxyribonucleoside (RC00122)

Enzymes
- purine-nucleoside phosphorylase (EC 2.4.2.1)

Orthologs
- purine-nucleoside phosphorylase (punA, PNP, K03783): human PNP; budding yeast PNP1; E. coli xapA
- purine-nucleoside phosphorylase (deoD, K03784): E. coli deoD

Comment
- general reaction (see R01969, R02557 and R02748)
